MNXR132682: carbonyl reductase (NADPH)

Reaction: testosterone + H(+) + NADPH = NADP(+) + 4-Androstenediol
Mass and charge balanced.
EC numbers: 1.1.1.184 (carbonyl reductase (NADPH))

The same reaction in each source database:
- SABIO-RK 2428: H+ + NADPH + Testosterone = NADP+ + 4-Androstenediol
